DVU3305 regulon
Desulfovibrio vulgaris str. Miyazaki F, RegPrecise 3

Regulator family: Fis
Regulator locus tag: DvMF_2109
Regulog: DVU3305 - Desulfovibrionales
Regulator type: Transcription factor
Size: 8 genes in 2 operons
Method: comparative genomics reconstruction; positions are relative to the first gene's start codon

Regulated operons:
- DvMF_2107-DvMF_2108-DvMF_2109. Sites: TGTTGCAAAGTGCAACG at -154 (score 5.7); CGTTGCGAAATGCAACG at -76 (score 5.7). Genes: DvMF_2107: ATP-dependent protease, response regulator receiver protein; DvMF_2108: integral membrane sensor signal transduction histidine kinase; DvMF_2109: two component, sigma54 specific, transcriptional regulator, Fis family.
- DvMF_2106-DvMF_2105-DvMF_2104-DvMF_2103-DvMF_2102. Sites: CGTTGCATTTCGCAACG at -224 (score 5.7); CGTTGCACTTTGCAACA at -146 (score 5.7). Genes: DvMF_2106: hypothetical protein; DvMF_2105: hypothetical protein; DvMF_2104: hypothetical protein; DvMF_2103: TSUP family transporter; DvMF_2102: universal stress protein.
